SynGO synapse annotation of Drd2
GO-CAM causal activity model. Organism: Rattus norvegicus.
Rationale: Fig.6: "Electron micrographs showing immunoperoxidase labeling for the D2 receptor within dendrites (D2-d in panel a and c), spines (D2-s in panel b), and axon terminals (D2-t in panels d and e) within the ICMs (panels a and d) and BLA (panels b, c, and e) of the AMG" - "The D2R was frequently observed within dendrites (Fig. 6a, c) and spines (Fig. 6b)." - "The D2R was frequently found within axonal profiles (Fig. 6d, e). Some of these formed either symmetric or asymmetric synapses (Fig. 6e) onto spines or distal dendrites." - Based on the known transmembrane topology of the protein, the "integral component of ... membrane" term was chosen.. Experimental description: "Eleven adult male Spraque Dawley rats weighing 300-400 g were used in this study."

Annotated activities:
1. activity of Drd2 [electron microscopy, immunodetection assay: PMID 18340460]
   occurs in: presynaptic membrane (part of GABA-ergic synapse (part of amygdala)) [PMID 18340460]

2. activity of Drd2 [electron microscopy, immunodetection assay: PMID 18340460]
   occurs in: presynaptic membrane (part of glutamatergic synapse (part of amygdala)) [PMID 18340460]

Gene products: Drd2